One subsystem of iRC1080, a genome-scale metabolic model of Chlamydomonas reinhardtii: 6 reactions and 4 genes.

1. Glutamate 5-kinase, EC 2.7.2.11
   ATP + L-Glutamate → ADP + L-Glutamate 5-phosphate  (cytosol)
   Genes: CRv4_Au5_s17_g7160_t1

2. Ornithine carbamoyltransferase, EC 2.1.3.3
   Carbamoyl phosphate + Ornithine ⇌ L-Citrulline + Phosphate  (cytosol)
   Genes: CRv4_Au5_s12_g2872_t1

3. Argininosuccinate synthase, EC 6.3.4.5
   L-Aspartate + ATP + L-Citrulline → AMP + N(omega)-(L-Arginino)succinate + 2 H+ + Diphosphate  (cytosol)
   Genes: CRv4_Au5_s9_g15792_t1

4. Argininosuccinate lyase, EC 4.3.2.1
   N(omega)-(L-Arginino)succinate ⇌ L-Arginine + Fumarate  (cytosol)
   Genes: CRv4_Au5_s1_g1397_t1

5. Ornithine carbamoyltransferase, chloroplast, EC 2.1.3.3
   Carbamoyl phosphate + Ornithine ⇌ L-Citrulline + Phosphate  (chloroplast)
   Genes: CRv4_Au5_s12_g2872_t1

6. Ornithine carbamoyltransferase, mitochondrial, EC 2.1.3.3
   Carbamoyl phosphate + Ornithine ⇌ L-Citrulline + Phosphate  (mitochondria)
   Genes: CRv4_Au5_s12_g2872_t1

Genes: CRv4_Au5_s1_g1397_t1, CRv4_Au5_s9_g15792_t1, CRv4_Au5_s17_g7160_t1, CRv4_Au5_s12_g2872_t1

Subsystem: Arginine and proline metabolism;Urea cycle and metabolism of amino groups